tryptoquialanone (cpd32160) in ModelSEED biochemistry

formula C25H22N4O6, charge 0, mass 474.472; SMILES CC(=O)c1nc2ccccc2c(=O)n1[C@@H]1C[C@]2(OC1=O)c1ccccc1N1C(=O)C(C)(C)N(O)[C@H]12; InChIKey QLMUATZHXYBJMO-MOADCYBESA-N

MetaCyc CPD-17887

Formed in:
- NADPH + O2 + H+ + deoxynortryptoquialanone => H2O + NADP + tryptoquialanone (rxn47433)
Consumed in:
- NADPH + H+ + tryptoquialanone => NADP + (4'R, 9S,9aS)-1-hydroxy-4'-(2-[(1S)-1-hydroxyethyl]-4-oxo-3,4-dihydroquinazolin-3-yl)-2,2-dimethyl-1,2,3,9a-tetrahydrospiro9imidazolidino(1,2-a] indole-9,2'-oxolane]-3,5'-dione (rxn43131)